Left side:
- a hydroperoxy-1,2-diacyl-glycero-3-phosphocholine [a phosphatidylcholine hydroperoxide]: CHEBI:195423; formula C10H19NO10PR2, charge 0; SMILES [2*]C(=O)OC(COC(=O)[1*]OO)COP(=O)([O-])OCC[N+](C)(C)C
- [thioredoxin]-dithiol: GENERIC:10698; reactive part L-cysteine residue (CHEBI:29950, position n); reactive part L-cysteine residue (CHEBI:29950, position n+3)
Right side:
- a hydroxy-1,2-diacyl-glycero-3-phosphocholine [a hydroxy phosphatidylcholine]: CHEBI:195424; formula C10H19NO9PR2, charge 0; SMILES [2*]C(=O)OC(COC(=O)[1*]O)COP(=O)([O-])OCC[N+](C)(C)C
- [thioredoxin]-disulfide: GENERIC:10700; reactive part L-cystine residue (CHEBI:50058, position n/n+3)
- H2O [water]: CHEBI:15377; formula H2O, charge 0; SMILES O
Status: approved, chemically balanced.

Enzymes curated in Swiss-Prot (1 proteins, 1 organisms):
- Drosophila melanogaster (Fruit fly): Gtpx, Glutathione peroxidase-like thioredoxin peroxidase (Q9VZQ8; physiological direction left-to-right; experimental; PMID:17098255)

Literature: PMID:17098255

These participants make up RHEA:87519: a hydroperoxy-1,2-diacyl-glycero-3-phosphocholine + [thioredoxin]-dithiol = a hydroxy-1,2-diacyl-glycero-3-phosphocholine + [thioredoxin]-disulfide + H2O
Specific form of: a hydroperoxide + [thioredoxin]-dithiol = an alcohol + [thioredoxin]-disulfide + H2O (RHEA:62620)
